Reaction: L-Ribulose 5-phosphate <-> D-Xylulose 5-phosphate (SABIO-RK)

Escherichia coli: L-ribulose-5-phosphate 4-epimerase (EC 5.1.3.4), araD (P08203). Source: Role of metal ions in the reaction catalyzed by L-ribulose-5-phosphate 4-epimerase (PMID 10769139).
  L-Ribulose 5-phosphate => D-Xylulose 5-phosphate; cofactor Zn2+; recombinant; pH 7.5, 22 °C; concentration(unknown compound) 5.25e-12 M, Km(Zn2+) 1.7e-07 ± 2e-08 M, kcat 16.7 ± 0.4 s^-1, concentration(L-Ribulose 5-phosphate) 0.005 M, kcat/Km(Zn2+) 9.82e+07 ± 1.06e+07 M^-1 s^-1
  L-Ribulose 5-phosphate => D-Xylulose 5-phosphate; cofactor Co2+; recombinant; pH 7.5, 22 °C; Km(Co2+) 2.9e-07 ± 5e-08 M, kcat/Km(Co2+) 8.38e+07 ± 1.46e+07 M^-1 s^-1, kcat 24.3 ± 0.9 s^-1, concentration(L-Ribulose 5-phosphate) 0.005 M, concentration(unknown compound) 5.25e-12 M
  L-Ribulose 5-phosphate => D-Xylulose 5-phosphate; cofactor Mn2+; recombinant; pH 7.5, 22 °C; concentration(unknown compound) 5.25e-12 M, kcat 37.2 ± 1.9 s^-1, kcat/Km(Mn2+) 6.89e+07 ± 1.35e+07 M^-1 s^-1, concentration(L-Ribulose 5-phosphate) 0.005 M, Km(Mn2+) 5.4e-07 ± 1.1e-07 M
  L-Ribulose 5-phosphate => D-Xylulose 5-phosphate; cofactor Mg2+; recombinant; pH 7.5, 22 °C; kcat/Km(Mg2+) 633 ± 191 M^-1 s^-1, concentration(L-Ribulose 5-phosphate) 0.005 M, Km(Mg2+) 0.00135 ± 0.00042 M, kcat 0.855 ± 0.056 s^-1, concentration(unknown compound) 5.25e-12 M
  L-Ribulose 5-phosphate => D-Xylulose 5-phosphate; cofactor Zn2+; concentration(L-Ribulose 5-phosphate) 0.005 M, kcat 0.0111 s^-1
  L-Ribulose 5-phosphate => D-Xylulose 5-phosphate; cofactor Co2+; concentration(L-Ribulose 5-phosphate) 0.005 M, kcat 0.307 s^-1
  L-Ribulose 5-phosphate => D-Xylulose 5-phosphate; cofactor Mn2+; kcat 0.0557 s^-1, concentration(L-Ribulose 5-phosphate) 0.005 M
  L-Ribulose 5-phosphate => D-Xylulose 5-phosphate; cofactor Mg2+; kcat 0.0041 s^-1, concentration(L-Ribulose 5-phosphate) 0.005 M
  L-Ribulose 5-phosphate => D-Xylulose 5-phosphate; cofactor Zn2+; Km(Zn2+) 5.3e-07 ± 4e-08 M, concentration(Enzyme) 1e-10 M, kcat/Km(Zn2+) 3.34e+06 ± 2.5e+05 M^-1 s^-1, kcat 1.77 ± 0.05 s^-1, concentration(L-Ribulose 5-phosphate) 0.005 M
  L-Ribulose 5-phosphate => D-Xylulose 5-phosphate; cofactor Co2+; kcat 2.14 ± 0.07 s^-1, kcat/Km(Co2+) 1.28e+06 ± 1.6e+05 M^-1 s^-1, concentration(Enzyme) 1e-10 M, Km(Co2+) 1.67e-06 ± 2.1e-07 M, concentration(L-Ribulose 5-phosphate) 0.005 M
  L-Ribulose 5-phosphate => D-Xylulose 5-phosphate; cofactor Mn2+; Km(Mn2+) 0.0001 ± 1.4e-05 M, concentration(L-Ribulose 5-phosphate) 0.005 M, kcat 0.737 ± 0.037 s^-1, concentration(Enzyme) 1e-10 M, kcat/Km(Mn2+) 7370 ± 1030 M^-1 s^-1
  L-Ribulose 5-phosphate => D-Xylulose 5-phosphate; cofactor Mg2+; kcat 0.0787 s^-1, concentration(L-Ribulose 5-phosphate) 0.005 M, concentration(Enzyme) 1e-10 M
  L-Ribulose 5-phosphate => D-Xylulose 5-phosphate; cofactor Zn2+; kcat 0.19 ± 0.009 s^-1, kcat/Km(Zn2+) 9.4e+04 ± 2e+04 M^-1 s^-1, concentration(Enzyme) 2e-10 M, concentration(L-Ribulose 5-phosphate) 0.005 M, Km(Zn2+) 2.02e-06 ± 4.3e-07 M
  L-Ribulose 5-phosphate => D-Xylulose 5-phosphate; cofactor Co2+; concentration(L-Ribulose 5-phosphate) 0.005 M, Km(Co2+) 6e-05 ± 5e-06 M, kcat/Km(Co2+) 9370 ± 780 M^-1 s^-1, kcat 0.562 ± 0.032 s^-1, concentration(Enzyme) 2e-10 M
  L-Ribulose 5-phosphate => D-Xylulose 5-phosphate; cofactor Mn2+; concentration(L-Ribulose 5-phosphate) 0.005 M, concentration(Enzyme) 2e-10 M, Km(Mn2+) 0.00317 ± 0.00053 M, kcat/Km(Mn2+) 120 ± 20 M^-1 s^-1, kcat 0.38 ± 0.018 s^-1
  L-Ribulose 5-phosphate => D-Xylulose 5-phosphate; cofactor Mg2+; kcat 0 s^-1, concentration(L-Ribulose 5-phosphate) 0.005 M, concentration(Enzyme) 2e-10 M
  L-Ribulose 5-phosphate => D-Xylulose 5-phosphate; cofactor Zn2+; recombinant; pH 7.5, 22 °C; concentration(unknown compound) 5.25e-12 M, kcat 17.3 ± 0.5 s^-1, kcat/Km(L-Ribulose 5-phosphate) 3.67e+05 ± 5.1e+04 M^-1 s^-1, concentration(Zn2+) 0.0001 M, Km(L-Ribulose 5-phosphate) 4.71e-05 ± 6.6e-06 M, concentration(L-Ribulose 5-phosphate) 1e-05 to 0.005 M
  L-Ribulose 5-phosphate => D-Xylulose 5-phosphate; cofactor Co2+; recombinant; pH 7.5, 22 °C; kcat/Km(L-Ribulose 5-phosphate) 1.98e+05 ± 2e+04 M^-1 s^-1, Km(L-Ribulose 5-phosphate) 0.00011 ± 1.1e-05 M, kcat 21.8 ± 0.5 s^-1, concentration(unknown compound) 5.25e-12 M, concentration(Co2+) 0.0001 M, concentration(L-Ribulose 5-phosphate) 1e-05 to 0.005 M
  L-Ribulose 5-phosphate => D-Xylulose 5-phosphate; cofactor Mn2+; recombinant; pH 7.5, 22 °C; kcat/Km(L-Ribulose 5-phosphate) 8.79e+04 ± 1.52e+04 M^-1 s^-1, kcat 36.5 ± 1.5 s^-1, concentration(unknown compound) 5.25e-12 M, concentration(Mn2+) 0.0001 M, concentration(L-Ribulose 5-phosphate) 1e-05 to 0.005 M, Km(L-Ribulose 5-phosphate) 0.000415 ± 7.2e-05 M
  L-Ribulose 5-phosphate => D-Xylulose 5-phosphate; cofactor Mg2+; recombinant; pH 7.5, 22 °C; concentration(L-Ribulose 5-phosphate) 1e-05 to 0.005 M, kcat/Km(L-Ribulose 5-phosphate) 1020 ± 250 M^-1 s^-1, kcat 0.502 ± 0.041 s^-1, concentration(Mg2+) 0.015 M, Km(L-Ribulose 5-phosphate) 0.000493 ± 0.000123 M, concentration(unknown compound) 5.25e-12 M
  L-Ribulose 5-phosphate => D-Xylulose 5-phosphate; cofactor Zn2+; concentration(L-Ribulose 5-phosphate) 1e-05 to 0.005 M, Km(L-Ribulose 5-phosphate) 0.000129 ± 1.2e-05 M, concentration(Zn2+) 0.0001 M, kcat 0.0118 ± 0.0003 s^-1, kcat/Km(L-Ribulose 5-phosphate) 91.5 ± 8.5 M^-1 s^-1
  L-Ribulose 5-phosphate => D-Xylulose 5-phosphate; cofactor Zn2+; kcat/Km(L-Ribulose 5-phosphate) 1.52e+04 ± 2400 M^-1 s^-1, kcat 2.01 ± 0.09 s^-1, concentration(Enzyme) 1e-10 M, concentration(L-Ribulose 5-phosphate) 1e-05 to 0.005 M, concentration(Zn2+) 0.0001 M, Km(L-Ribulose 5-phosphate) 0.000132 ± 2.1e-05 M
  L-Ribulose 5-phosphate => D-Xylulose 5-phosphate; cofactor Zn2+; concentration(Zn2+) 0.0001 M, kcat/Km(L-Ribulose 5-phosphate) 2010 ± 310 M^-1 s^-1, Km(L-Ribulose 5-phosphate) 9.1e-05 ± 1.4e-05 M, concentration(L-Ribulose 5-phosphate) 1e-05 to 0.005 M, kcat 0.183 ± 0.007 s^-1, concentration(Enzyme) 2e-10 M